Curated chemical-gene interactions, Comparative Toxicogenomics Database (part 2 of 5)
Organism: Mus musculus

- TRP53 protein affects the reaction [the compound results in decreased expression of CDKN1A mRNA] (PMID 18929588)
- 4-(4-fluorophenyl)-2-(4-hydroxyphenyl)-5-(4-pyridyl)imidazole affects the reaction [[CDKN1B protein affects the susceptibility to [sodium the compound results in increased abundance of the compound]] which affects the expression of PTGS2 protein] (PMID 23639288)
- 4-(4-fluorophenyl)-2-(4-hydroxyphenyl)-5-(4-pyridyl)imidazole affects the reaction [[CDKN1B protein affects the susceptibility to [sodium the compound results in increased abundance of the compound]] which affects the phosphorylation of CREB1 protein] (PMID 23639288)
- CDKN1B protein affects the reaction [[sodium the compound results in increased abundance of the compound] which results in increased expression of PTGS2 protein] (PMID 23639288)
- CDKN1B protein affects the susceptibility to [sodium the compound results in increased abundance of the compound] (PMID 23639288)
- [CDKN1B protein affects the susceptibility to [sodium the compound results in increased abundance of the compound]] which affects the expression of PTGS2 mRNA (PMID 23639288)
- [CDKN1B protein affects the susceptibility to [sodium the compound results in increased abundance of the compound]] which affects the expression of PTGS2 protein (PMID 23639288)
- [CDKN1B protein affects the susceptibility to [sodium the compound results in increased abundance of the compound]] which affects the phosphorylation of CREB1 protein (PMID 23639288)
- [CDKN1B protein affects the susceptibility to [sodium the compound results in increased abundance of the compound]] which affects the phosphorylation of MAPK1 protein (PMID 23639288)
- [CDKN1B protein affects the susceptibility to [sodium the compound results in increased abundance of the compound]] which affects the phosphorylation of MAPK3 protein (PMID 23639288)
- CREB1 protein affects the reaction [[CDKN1B protein affects the susceptibility to [sodium the compound results in increased abundance of the compound]] which affects the expression of PTGS2 mRNA] (PMID 23639288)
- CREB1 protein affects the reaction [[CDKN1B protein affects the susceptibility to [sodium the compound results in increased abundance of the compound]] which affects the expression of PTGS2 protein] (PMID 23639288)
- [sodium the compound results in increased abundance of the compound] affects the reaction [CDKN1B protein affects the expression of PTGS2 mRNA] (PMID 23639288)
- METTL3 protein affects the reaction [the compound results in increased expression of CDKN2A protein] (PMID 39405678)
- TRP53 protein affects the reaction [the compound results in decreased expression of CEBPB mRNA] (PMID 18929588)
- [the compound co-treated with Benzo(a)pyrene] results in decreased expression of CELF2 mRNA (PMID 15894712)
- TRP53 protein affects the reaction [the compound results in decreased expression of CHI3L1 mRNA] (PMID 18929588)
- [Arsenic Trioxide results in increased abundance of the compound] which results in decreased expression of CLDN1 mRNA (PMID 36791901)
- TRP53 protein affects the reaction [the compound results in decreased expression of CLDN11 mRNA] (PMID 18929588)
- H3B-120 inhibits the reaction [the compound results in increased expression of COL1A1 protein] (PMID 38703806)
- Sodium Benzoate inhibits the reaction [the compound results in increased expression of COL1A1 protein] (PMID 38703806)
- Dietary Fats promotes the reaction [the compound results in increased expression of COL1A2 mRNA] (PMID 18296743)
- [sodium the compound results in increased abundance of the compound] which results in increased expression of COL1A2 protein (PMID 31513886)
- Dietary Fats promotes the reaction [the compound results in increased expression of COL3A1 mRNA] (PMID 18296743)
- Glutathione inhibits the reaction [the compound results in increased expression of COL3A1 protein] (PMID 38703806)
- H3B-120 inhibits the reaction [the compound results in increased expression of COL3A1 protein] (PMID 38703806)
- Sodium Benzoate inhibits the reaction [the compound results in increased expression of COL3A1 protein] (PMID 38703806)
- TRP53 protein affects the reaction [the compound results in decreased expression of COL5A3 mRNA] (PMID 18929588)
- TRP53 protein affects the reaction [the compound results in decreased expression of COL6A2 mRNA] (PMID 18929588)
- [the compound co-treated with Benzo(a)pyrene] results in decreased expression of COL8A1 mRNA (PMID 15894712)
- Glutathione inhibits the reaction [the compound results in increased expression of CPS1 protein] (PMID 38703806)
- Sodium Benzoate inhibits the reaction [the compound results in increased expression of CPS1 protein] (PMID 38703806)
- [the compound co-treated with Cadmium] promotes the reaction [Mercury results in increased expression of CRYAB protein] (PMID 15590893)
- [the compound co-treated with Mercury] promotes the reaction [Cadmium results in increased expression of CRYAB protein] (PMID 15590893)
- the compound promotes the reaction [Cadmium results in increased expression of CRYAB protein] (PMID 15590893)
- Cadmium promotes the reaction [the compound results in increased expression of CRYAB protein] (PMID 15590893)
- CRYAB protein results in decreased susceptibility to the compound (PMID 15590893)
- Curcumin promotes the reaction [the compound results in increased expression of CRYAB protein] (PMID 9764755)
- [Mercury co-treated with Cadmium] promotes the reaction [the compound results in increased expression of CRYAB protein] (PMID 15590893)
- TRP53 protein affects the reaction [the compound results in decreased expression of CX3CL1 mRNA] (PMID 18929588)
- Dietary Fats promotes the reaction [the compound results in increased expression of CXCL1 mRNA] (PMID 18296743)
- TRP53 protein affects the reaction [the compound results in increased expression of CXCL14 mRNA] (PMID 18929588)
- METTL3 protein affects the reaction [the compound results in increased expression of CXCL15 protein] (PMID 39405678)
- METTL3 protein affects the reaction [the compound results in increased secretion of CXCL15 protein] (PMID 39405678)
- Dietary Fats promotes the reaction [the compound results in increased expression of CXCL2 mRNA] (PMID 18296743)
- TRP53 protein affects the reaction [the compound results in increased expression of CXCL5 mRNA] (PMID 18929588)
- the compound affects the reaction [Tetrachlorodibenzodioxin results in increased expression of CYP1A1 mRNA] (PMID 23369756)
- the compound inhibits the reaction [Tetrachlorodibenzodioxin results in increased expression of CYP1A1 mRNA] (PMID 15630080, 23369756)
- the compound inhibits the reaction [Tetrachlorodibenzodioxin results in increased expression of CYP1A2 mRNA] (PMID 23369756)
- [the compound co-treated with Benzo(a)pyrene] results in increased expression of CYP1B1 mRNA (PMID 15894712)
- the compound promotes the reaction [Tetrachlorodibenzodioxin results in increased expression of CYP1B1 protein] (PMID 23369756)
- 2-(methylamino)isobutyric acid inhibits the reaction [the compound results in increased expression of DDIT3 mRNA] (PMID 22215663)
- EIF2S1 protein modified form affects the reaction [the compound results in increased expression of DDIT3 protein] (PMID 29109149)
- Sirolimus inhibits the reaction [the compound results in increased expression of DDIT3 protein] (PMID 22215663)
- Taurine inhibits the reaction [the compound results in increased expression of DDIT3 protein] (PMID 25547999)
- TRP53 protein affects the reaction [the compound results in decreased expression of DDIT4 mRNA] (PMID 18929588)
- TRP53 protein affects the reaction [the compound results in decreased expression of DDX4 mRNA] (PMID 18929588)
- [the compound co-treated with Benzo(a)pyrene] results in decreased expression of DHRS3 mRNA (PMID 15894712)
- TRP53 protein affects the reaction [the compound results in increased expression of DHRS3 mRNA] (PMID 18929588)
- [the compound co-treated with Benzo(a)pyrene] results in increased expression of DNAJB3 mRNA (PMID 15894712)
- [the compound co-treated with Benzo(a)pyrene] results in increased expression of DNMT3L mRNA (PMID 15894712)
- SB 203580 inhibits the reaction [the compound results in increased expression of DUSP1 mRNA] (PMID 11689710)
- TRP53 protein affects the reaction [the compound results in increased expression of ECEL1 mRNA] (PMID 18929588)
- TRP53 protein affects the reaction [the compound results in decreased expression of EFNA2 mRNA] (PMID 18929588)
- EIF2AK1 protein promotes the reaction [the compound results in increased phosphorylation of EIF2A protein] (PMID 15684421)
- EIF2AK1 protein results in increased susceptibility to the compound (PMID 15684421)
- EIF2S1 protein mutant form inhibits the reaction [the compound results in decreased expression of TIMM17A protein] (PMID 24315374)
- EIF2S1 protein mutant form inhibits the reaction [the compound results in decreased expression of TIMM23 protein] (PMID 24315374)
- EIF2S1 protein mutant form results in decreased susceptibility to the compound (PMID 24315374)
- pyrazolanthrone promotes the reaction [the compound results in increased expression of EIF4BP1 mRNA] (PMID 20589738)
- pyrazolanthrone promotes the reaction [the compound results in increased expression of EIF4BP1 protein] (PMID 20589738)
- TRP53 protein affects the reaction [the compound results in increased expression of EPHX1 mRNA] (PMID 18929588)
- [the compound co-treated with Benzo(a)pyrene] results in increased expression of EREG mRNA (PMID 15894712)
- 2-(4-chlorophenoxy)-N-(4-(2-(4-chlorophenoxy)acetamido)cyclohexyl)acetamide inhibits the reaction [the compound results in increased expression of ERO1A protein] (PMID 35964836)
- acetovanillone inhibits the reaction [the compound results in increased expression of ERO1A protein] (PMID 37659621)
- ERO1A protein affects the susceptibility to the compound (PMID 35964836)
- [Pyruvic Acid co-treated with Uridine co-treated with Ethidium] inhibits the reaction [Rotenone inhibits the reaction [the compound results in increased expression of ERO1A protein]] (PMID 37659621)
- Rotenone inhibits the reaction [the compound results in increased expression of ERO1A protein] (PMID 37659621)
- [the compound co-treated with Benzo(a)pyrene] results in increased expression of ESD mRNA (PMID 15894712)
- TRP53 protein affects the reaction [the compound results in increased expression of ESD mRNA] (PMID 18929588)
- TRP53 protein affects the reaction [the compound results in increased expression of FABP12 mRNA] (PMID 18929588)
- TRP53 protein affects the reaction [the compound results in increased expression of FABP3 mRNA] (PMID 18929588)
- TRP53 protein affects the reaction [the compound results in increased expression of FBLN7 mRNA] (PMID 18929588)
- FBXW7 protein inhibits the reaction [the compound results in increased expression of MYC protein] (PMID 24457827)
- FBXW7 protein promotes the reaction [NFKB1 gene mutant form inhibits the reaction [the compound inhibits the reaction [Cycloheximide inhibits the reaction [benzyloxycarbonylleucyl-leucyl-leucine aldehyde results in decreased degradation of and results in increased expression of MYC protein]]]] (PMID 24457827)
- FBXW7 protein promotes the reaction [NFKB1 gene mutant form inhibits the reaction [the compound results in decreased degradation of and results in increased expression of MYC protein]] (PMID 24457827)
- TRP53 protein affects the reaction [the compound results in increased expression of FGFBP1 mRNA] (PMID 18929588)
- TRP53 protein affects the reaction [the compound results in increased expression of FHL4 mRNA] (PMID 18929588)
- [the compound co-treated with Benzo(a)pyrene] results in decreased expression of FST mRNA (PMID 15894712)
- [the compound co-treated with Benzo(a)pyrene] results in decreased expression of FZD1 mRNA (PMID 15894712)
- MIR190A affects the reaction [NFKB1 protein affects the reaction [the compound results in increased expression of GADD45A protein]] (PMID 23396362)
- MYC protein promotes the reaction [the compound results in increased expression of GADD45A protein] (PMID 24457827)
- MYC protein promotes the reaction [NFKB1 protein promotes the reaction [the compound results in increased expression of GADD45A protein]] (PMID 24457827)
- NFKB1 gene mutant form inhibits the reaction [the compound results in increased expression of GADD45A protein] (PMID 24457827)
- NFKB1 protein affects the reaction [the compound results in increased expression of GADD45A protein] (PMID 23396362)
- NFKB1 protein promotes the reaction [the compound results in increased expression of GADD45A protein] (PMID 24457827)
- PHLPP1 protein affects the reaction [NFKB1 protein affects the reaction [the compound results in increased expression of GADD45A protein]] (PMID 23396362)
- TRP53 protein affects the reaction [the compound results in decreased expression of GALR2 mRNA] (PMID 18929588)
- TRP53 protein affects the reaction [the compound results in decreased expression of GBP2 mRNA] (PMID 18929588)
- TRP53 protein affects the reaction [the compound results in increased expression of GC mRNA] (PMID 18929588)
- 4-(4-fluorophenyl)-2-(4-hydroxyphenyl)-5-(4-pyridyl)imidazole inhibits the reaction [the compound results in increased expression of GCLC mRNA] (PMID 19328227)
- Acetylcysteine inhibits the reaction [the compound results in increased expression of GCLC mRNA] (PMID 19328227)
- [the compound co-treated with Benzo(a)pyrene] results in increased expression of GCLC mRNA (PMID 15894712)
- the compound results in increased activity of [GCLC protein binds to GCLM protein] (PMID 19328227)
- the compound results in increased expression of [GCLC protein binds to GCLM protein] (PMID 19328227)
- Cycloheximide inhibits the reaction [the compound results in increased activity of [GCLC protein binds to GCLM protein]] (PMID 19328227)
- Cycloheximide inhibits the reaction [the compound results in increased expression of GCLC mRNA] (PMID 19328227)
- Cycloheximide inhibits the reaction [the compound results in increased expression of [GCLC protein binds to GCLM protein]] (PMID 19328227)
- NFE2L1 alternative form affects the reaction [the compound results in increased expression of GCLC mRNA] (PMID 32980394)
- pyrazolanthrone promotes the reaction [the compound results in increased expression of GCLC mRNA] (PMID 19328227)
- 4-(4-fluorophenyl)-2-(4-hydroxyphenyl)-5-(4-pyridyl)imidazole inhibits the reaction [the compound results in increased expression of GCLM mRNA] (PMID 19328227)
- Acetylcysteine inhibits the reaction [the compound results in increased expression of GCLM mRNA] (PMID 19328227)
- [the compound co-treated with Benzo(a)pyrene] results in increased expression of GCLM mRNA (PMID 15894712)
- Cycloheximide inhibits the reaction [the compound results in increased expression of GCLM mRNA] (PMID 19328227)
- NFE2L1 alternative form affects the reaction [the compound results in increased expression of GCLM mRNA] (PMID 32980394)
- TRP53 protein affects the reaction [the compound results in increased expression of GDAP1 mRNA] (PMID 18929588)
- TRP53 protein affects the reaction [the compound results in increased expression of GKAP1 mRNA] (PMID 18929588)
- METTL3 protein affects the reaction [the compound results in increased expression of GLB1 protein] (PMID 39405678)
- [the compound co-treated with Benzo(a)pyrene] results in increased expression of GPC1 mRNA (PMID 15894712)
- TRP53 protein affects the reaction [the compound results in decreased expression of GPX1 mRNA] (PMID 18929588)
- TRP53 protein affects the reaction [the compound results in decreased expression of GRB14 mRNA] (PMID 18929588)
- Tea inhibits the reaction [the compound results in decreased expression of GSR protein] (PMID 20096321)
- TRP53 protein affects the reaction [the compound results in increased expression of GSTA2 mRNA] (PMID 18929588)
- TRP53 protein affects the reaction [the compound results in increased expression of GSTM7 mRNA] (PMID 18929588)
- [the compound co-treated with Benzo(a)pyrene] results in increased expression of GSTP1 mRNA (PMID 15894712)
- the compound inhibits the reaction [INS protein results in increased activity of GYS2 protein] (PMID 28952001)
- [sodium the compound results in increased abundance of the compound] which results in increased expression of H19 mRNA (PMID 31513886)
- [the compound co-treated with Benzo(a)pyrene] results in increased expression of H1F4 mRNA (PMID 15894712)
- TRP53 protein affects the reaction [the compound results in decreased expression of H2-T23 mRNA] (PMID 18929588)
- the compound results in increased phosphorylation of and results in increased acetylation of H3F4 protein (PMID 11689710)
- TRP53 protein affects the reaction [the compound results in increased expression of HACD4 mRNA] (PMID 18929588)
- [the compound co-treated with Benzo(a)pyrene] results in decreased expression of HAS2 mRNA (PMID 15894712)
- [the compound co-treated with Benzo(a)pyrene] results in decreased expression of HDAC2 mRNA (PMID 15894712)
- the compound promotes the reaction [PIK3R1 protein results in increased expression of HIF1A mRNA] (PMID 20835880)
- the compound promotes the reaction [PIK3R1 protein results in increased expression of HIF1A protein] (PMID 20835880)
- PIK3R1 gene mutant form inhibits the reaction [the compound results in increased expression of HIF1A protein] (PMID 20835880)
- [the compound co-treated with Benzo(a)pyrene] results in increased expression of HMOX1 mRNA (PMID 15894712)
- Dietary Fats promotes the reaction [the compound results in increased expression of HMOX1 mRNA] (PMID 18296743)
- NFE2L1 alternative form affects the reaction [the compound results in increased expression of HMOX1 mRNA] (PMID 32980394)
- NFE2L2 protein affects the reaction [the compound results in increased expression of HMOX1 mRNA] (PMID 10473555)
- [Tetrachlorodibenzodioxin co-treated with the compound] results in increased expression of HMOX1 mRNA (PMID 23369756)
- Tetrachlorodibenzodioxin promotes the reaction [the compound results in increased expression of HMOX1 mRNA] (PMID 23369756)
- [sodium the compound results in increased abundance of the compound] which results in increased expression of HOTAIR mRNA (PMID 31513886)
- [the compound co-treated with Benzo(a)pyrene] results in decreased expression of HS6ST2 mRNA (PMID 15894712)
- HSF1 protein affects the reaction [the compound results in increased expression of HSPA1B mRNA] (PMID 20835880)
- HSF1 protein affects the reaction [the compound results in increased expression of HSPA1B protein] (PMID 20835880)
- PIK3R1 gene mutant form inhibits the reaction [the compound affects the localization of HSF1 protein] (PMID 20835880)
- PIK3R1 gene mutant form inhibits the reaction [the compound results in increased expression of HSF1 protein] (PMID 20835880)
- TRP53 protein affects the reaction [the compound results in increased expression of HSF4 mRNA] (PMID 18929588)
- [the compound co-treated with Benzo(a)pyrene] results in increased expression of HSPA1A mRNA (PMID 15894712)
- [the compound co-treated with Benzo(a)pyrene] results in increased expression of HSPA1B mRNA (PMID 15894712)
- HSPA1B protein affects the reaction [the compound results in increased expression of HSPA1B protein] (PMID 20835880)
- [the compound co-treated with Benzo(a)pyrene] results in increased expression of HSPA4L mRNA (PMID 15894712)
- 2-(methylamino)isobutyric acid inhibits the reaction [the compound results in increased expression of HSPA5 mRNA] (PMID 22215663)
- Taurine inhibits the reaction [the compound results in increased expression of HSPA5 protein] (PMID 25547999)
- TRP53 protein affects the reaction [the compound results in decreased expression of HSPA5 mRNA] (PMID 18929588)
- [the compound co-treated with Benzo(a)pyrene] results in increased expression of HSPB1 mRNA (PMID 15894712)
- ID3 protein results in decreased susceptibility to the compound (PMID 23523789)
- [the compound co-treated with Benzo(a)pyrene] results in increased expression of IER3 mRNA (PMID 15894712)
- [the compound co-treated with Benzo(a)pyrene] results in decreased expression of IGF1 mRNA (PMID 15894712)
- [sodium the compound results in increased abundance of the compound] which results in decreased expression of IGF2 mRNA (PMID 35090851)
- TRP53 protein affects the reaction [the compound results in decreased expression of IGFBP3 mRNA] (PMID 18929588)
- TRP53 protein affects the reaction [the compound results in decreased expression of IGSF9 mRNA] (PMID 18929588)
- the compound inhibits the reaction [lipopolysaccharide, E coli O55-B5 results in increased expression of IL12A mRNA] (PMID 25680285)
- NFE2L2 gene mutant form inhibits the reaction [the compound inhibits the reaction [lipopolysaccharide, E coli O55-B5 results in increased expression of IL12A mRNA]] (PMID 25680285)
- the compound inhibits the reaction [lipopolysaccharide, E coli O55-B5 results in increased expression of IL12B mRNA] (PMID 25680285)
- NFE2L2 gene mutant form inhibits the reaction [the compound inhibits the reaction [lipopolysaccharide, E coli O55-B5 results in increased expression of IL12B mRNA]] (PMID 25680285)
- [Arsenic Trioxide results in increased abundance of the compound] which results in increased expression of IL1B protein (PMID 36791901)
- [the compound co-treated with Benzo(a)pyrene] results in decreased expression of IL1RAP mRNA (PMID 15894712)
- [Arsenic Trioxide results in increased abundance of the compound] which results in increased expression of IL2 protein (PMID 36791901)
- [Arsenic Trioxide results in increased abundance of the compound] which results in increased expression of IL6 protein (PMID 36791901)
- Dietary Fats promotes the reaction [the compound results in increased expression of IL6 mRNA] (PMID 18296743)
- METTL3 protein affects the reaction [the compound results in increased expression of IL6 protein] (PMID 39405678)
- METTL3 protein affects the reaction [the compound results in increased secretion of IL6 protein] (PMID 39405678)
- [the compound co-treated with Benzo(a)pyrene] results in decreased expression of INHBA mRNA (PMID 15894712)
- [the compound co-treated with Benzo(a)pyrene] results in decreased expression of INHBB mRNA (PMID 15894712)
- TRP53 protein affects the reaction [the compound results in increased expression of INMT mRNA] (PMID 18929588)
- the compound inhibits the reaction [INS protein results in decreased activity of PYGL protein] (PMID 28952001)
- 3-Pyridinecarboxylic acid, 1,4-dihydro-2,6-dimethyl-5-nitro-4-(2-(trifluoromethyl)phenyl)-, Methyl ester inhibits the reaction [the compound inhibits the reaction [Glucose results in increased secretion of INS1 protein]] (PMID 31332465)
- the compound inhibits the reaction [3-Pyridinecarboxylic acid, 1,4-dihydro-2,6-dimethyl-5-nitro-4-(2-(trifluoromethyl)phenyl)-, Methyl ester promotes the reaction [Glucose results in increased secretion of INS1 protein]] (PMID 31332465)
- the compound inhibits the reaction [Glucose results in increased secretion of INS1 protein] (PMID 31332465)
- the compound inhibits the reaction [INS1 protein affects the localization of SLC2A4 protein] (PMID 17520061)
- the compound inhibits the reaction [INS1 protein results in increased uptake of Glucose] (PMID 15276423, 17520061)
- the compound inhibits the reaction [Potassium Chloride results in increased secretion of INS1 protein] (PMID 31332465)
- Tolbutamide inhibits the reaction [the compound inhibits the reaction [Glucose results in increased secretion of INS1 protein]] (PMID 31332465)
- [the compound co-treated with Benzo(a)pyrene] results in increased expression of INSR mRNA (PMID 15894712)
- [sodium the compound results in increased abundance of the compound] which results in decreased expression of IRS1 protein (PMID 35090851)
- TRP53 protein affects the reaction [the compound results in decreased expression of ISYNA1 mRNA] (PMID 18929588)
- TRP53 protein affects the reaction [the compound results in decreased expression of ITGA7 mRNA] (PMID 18929588)

Compound: arsenite (MeSH C015001)
